Reaction: H(+) (MNXM1) [side 1] + ADP (MNXM40333) [side 1] + bistratamide B (MNXM44461) [side 1] + phosphate (MNXM9) [side 1] = ATP (MNXM3) [side 1] + bistratamide B (MNXM44461) [side 2] + H2O (WATER) [side 1]
Mass and charge balanced. Transport between compartments.
Compounds:
- H(+) (MNXM1; mnx:PROTON), H, charge 1, SMILES [H+]
- ADP (MNXM40333; chebi:456216), C10H12N5O10P2, charge -3, SMILES NC1=NC=NC2=C1N=CN2[C@@H]1O[C@H](COP(=O)([O-])OP(=O)([O-])[O-])[C@@H](O)[C@H]1O
- bistratamide B (MNXM44461; metacycM:CPD-10390), C27H32N6O4S2, charge 0, SMILES CC1NC(=O)C2N=C(OC2C)C(C(C)C)NC(=O)C2=CSC(=N2)C(CC2=CC=CC=C2)NC(=O)C2CSC1=N2
- phosphate (MNXM9; chebi:43474), HO4P, charge -2, SMILES [H]OP(=O)([O-])[O-]
- ATP (MNXM3; chebi:30616), C10H12N5O13P3, charge -4, SMILES NC1=NC=NC2=C1N=CN2[C@@H]1O[C@H](COP(=O)([O-])OP(=O)([O-])OP(=O)([O-])[O-])[C@@H](O)[C@H]1O
- H2O (WATER; mnx:WATER), H2O, charge 0, SMILES [H]O[H]

The same reaction in each source database:
- ModelSEED: H2O [inside] + ATP [inside] + bistratamide B [outside] = ADP [inside] + Phosphate [inside] + H+ [inside] + bistratamide B [inside]

Names: oligopeptide-transporting ATPase; 3.6.3.23-RXN.ce.metaexp.CPD-10390_CPD-10390; ATP phosphohydrolase (oligopeptide-importing); oligopeptide permease
EC numbers: 3.6.3.23 (Transferred entry: 7.4.2.6)
Source identifiers: ModelSEED rxn18613
MetaNetX MNXR174926
